Equation: 8-oxo-GDP + H2O = 8-oxo-GMP + phosphate + H(+)
Left side:
- 8-oxo-GDP [8-oxo-GDP(3−)]: CHEBI:143554; formula C10H12N5O12P2, charge -3; SMILES Nc1nc2c([nH]c(=O)n2[C@@H]2O[C@H](COP(=O)([O-])OP(=O)([O-])[O-])[C@@H](O)[C@H]2O)c(=O)[nH]1
- H2O [water]: CHEBI:15377; formula H2O, charge 0; SMILES O
Right side:
- 8-oxo-GMP [8-oxo-GMP(2−)]: CHEBI:145694; formula C10H12N5O9P, charge -2; SMILES Nc1nc2c([nH]c(=O)n2[C@@H]2O[C@H](COP(=O)([O-])[O-])[C@@H](O)[C@H]2O)c(=O)[nH]1
- phosphate [hydrogenphosphate]: CHEBI:43474; formula HO4P, charge -2; SMILES O=P([O-])([O-])O
- H(+) [hydron]: CHEBI:15378; formula H, charge 1; SMILES [H+]
Reaction SMILES (left to right): N/C1=N/C2=C(NC(=O)N2[C@@H]2O[C@H](COP(=O)([O-])OP(=O)([O-])[O-])[C@@H](O)[C@H]2O)C(=O)N1.[H]O[H]>>N/C1=N/C2=C(NC(=O)N2[C@@H]2O[C@H](COP(=O)([O-])[O-])[C@@H](O)[C@H]2O)C(=O)N1.O=P([O-])([O-])O.[H+]
Status: approved, chemically balanced.

Enzymes curated in Swiss-Prot (7 proteins, 7 organisms):
- Escherichia coli (strain K12): mutT (P08337; experimental; PMID:15850400)
- Mycobacterium tuberculosis (strain ATCC 25618 / H37Rv): Rv1700 (I6X235; experimental; PMID:23463507)
- Mycolicibacterium smegmatis (strain ATCC 700084 / mc(2)155) (Mycobacterium smegmatis): mutT1 (A0QUZ2; experimental; PMID:28375146)
- Danio rerio (Zebrafish) (Brachydanio rerio): nudt18 (Q568Q0; physiological direction left-to-right; by similarity)
- Homo sapiens (Human): NUDT18 (Q6ZVK8; physiological direction left-to-right; curator inference; PMID:22556419)
- Mus musculus (Mouse): Nudt18 (Q3U2V3; physiological direction left-to-right; by similarity)
- Rattus norvegicus (Rat): Nudt18 (Q641Y7; physiological direction left-to-right; by similarity)

Literature: PMID:12717453, PMID:22556419, PMID:19699693, PMID:17052728, PMID:21389046, PMID:16002790

Enzyme classification: EC 3.6.1.58, 8-oxo-dGDP phosphatase
Gene Ontology function: GO:0044716 8-oxo-GDP phosphatase activity
Cross-references: Reactome R-HSA-2395873.7
Rhea entry RHEA:62356.
